Iodinated I 125 Albumin (USP)
KEGG drug D02793
Also called: Albumin iodinated I 125

Efficacy
Diagnostic aid (blood volume determination), Radioactive agent

Cross-references
PubChem: 17396951
